EC 5.4.99.12: tRNA pseudouridine(38-40) synthase (part 1 of 2)

Reaction catalysed:
- uridine(38/39/40) in tRNA = pseudouridine(38/39/40) in tRNA
Other names: PSUI; tRNA pseudouridylate synthase I
Comments:
- The uridylate residues at positions 38, 39 and 40 of nearly all tRNAs are isomerized to pseudouridine.
- TruA specifically modifies uridines at positions 38, 39, and/or 40 in the anticodon stem loop of tRNAs with highly divergent sequences and structures.
Class: Isomerases (EC 5.-.-.-) > Intramolecular transferases (EC 5.4.-.-) > Transferring other groups (EC 5.4.99.-)
Rhea reactions: uridine(38/39/40) in tRNA = pseudouridine(38/39/40) in tRNA (RHEA:22376)

Swiss-Prot proteins (633 in 622 organisms):
- Acetivibrio thermocellus (strain ATCC 27405 / DSM 1237 / JCM 9322 / NBRC 103400 / NCIMB 10682 / NRRL B-4536 / VPI 7372) (Clostridium thermocellum): truA (A3DJK8)
- Acidiphilium cryptum (strain JF-5): truA (A5FVK4)
- Acidovorax ebreus (strain TPSY) (Diaphorobacter sp. (strain TPSY)): truA (B9MDL6)
- Acidovorax sp. (strain JS42): truA (A1WAT5)
- Acinetobacter baumannii (strain AB0057): truA (B7I4E8)
- Acinetobacter baumannii (strain AB307-0294): truA (B7H0S9)
- Acinetobacter baumannii (strain ACICU): truA (B2I367)
- Acinetobacter baumannii (strain ATCC 17978 / DSM 105126 / CIP 53.77 / LMG 1025 / NCDC KC755 / 5377): truA (A3M1T4)
- Acinetobacter baumannii (strain AYE): truA (B0V4L0)
- Acinetobacter baumannii (strain SDF): truA (B0VLA5)
- Acinetobacter baylyi (strain ATCC 33305 / BD413 / ADP1): truA (Q6FEV2)
- Actinobacillus pleuropneumoniae serotype 3 (strain JL03): truA (B0BPI7)
- Actinobacillus pleuropneumoniae serotype 5b (strain L20): truA (A3N0R2)
- Actinobacillus pleuropneumoniae serotype 7 (strain AP76): truA (B3GXP8)
- Actinobacillus succinogenes (strain ATCC 55618 / DSM 22257 / CCUG 43843 / 130Z): truA (A6VQ16)
- Aeromonas hydrophila subsp. hydrophila (strain ATCC 7966 / DSM 30187 / BCRC 13018 / CCUG 14551 / JCM 1027 / KCTC 2358 / NCIMB 9240 / NCTC 8049): truA (A0KLN7)
- Aeromonas salmonicida (strain A449): truA (A4SNT8)
- Afipia carboxidovorans (strain ATCC 49405 / DSM 1227 / KCTC 32145 / OM5) (Oligotropha carboxidovorans): truA (B6JJP6)
- Agrobacterium fabrum (strain C58 / ATCC 33970) (Agrobacterium tumefaciens (strain C58)): truA (Q8UIC9)
- Akkermansia muciniphila (strain ATCC BAA-835 / DSM 22959 / JCM 33894 / BCRC 81048 / CCUG 64013 / CIP 107961 / Muc): truA (B2UNB6)
- Albidiferax ferrireducens (strain ATCC BAA-621 / DSM 15236 / T118) (Rhodoferax ferrireducens): truA (Q21XI4)
- Alcanivorax borkumensis (strain ATCC 700651 / DSM 11573 / NCIMB 13689 / SK2): truA (Q0VPI7)
- Aliivibrio fischeri (strain ATCC 700601 / ES114) (Vibrio fischeri): truA (Q5E455)
- Aliivibrio fischeri (strain MJ11) (Vibrio fischeri): truA (B5FFN7)
- Aliivibrio salmonicida (strain LFI1238) (Vibrio salmonicida (strain LFI1238)): truA (B6EIW6)
- Anaplasma marginale (strain Florida): truA (B9KIN8)
- Anaplasma marginale (strain St. Maries): truA (Q5PAN6)
- Anaplasma phagocytophilum (strain HZ): truA (Q2GKK4)
- Anoxybacillus flavithermus (strain DSM 21510 / WK1): truA (B7GJ99)
- Aquifex aeolicus (strain VF5): truA (O66953)
- Archaeoglobus fulgidus (strain ATCC 49558 / DSM 4304 / JCM 9628 / NBRC 100126 / VC-16): truA (O28544)
- Aromatoleum aromaticum (strain DSM 19018 / LMG 30748 / EbN1) (Azoarcus sp. (strain EbN1)): truA (Q5P1J2)
- Aster yellows witches'-broom phytoplasma (strain AYWB): truA (Q2NIY3)
- Azobacteroides pseudotrichonymphae genomovar. CFP2: truA (B6YQE4)
- Azorhizobium caulinodans (strain ATCC 43989 / DSM 5975 / JCM 20966 / LMG 6465 / NBRC 14845 / NCIMB 13405 / ORS 571): truA (A8IQL3)
- Bacillus anthracis: truA1 (Q6I4Q2), truA2 (Q6I3T8)
- Bacillus cereus (strain ATCC 10987 / NRS 248): truA1 (Q73F64), truA2 (Q73E17)
- Bacillus cereus (strain ATCC 14579 / DSM 31 / CCUG 7414 / JCM 2152 / NBRC 15305 / NCIMB 9373 / NCTC 2599 / NRRL B-3711): truA1 (Q814C2), truA2 (Q813Z9)
- Bacillus cereus (strain ZK / E33L): truA1 (Q63H59), truA2 (Q63GF1)
- Bacillus licheniformis (strain ATCC 14580 / DSM 13 / JCM 2505 / CCUG 7422 / NBRC 12200 / NCIMB 9375 / NCTC 10341 / NRRL NRS-1264 / Gibson 46): truA (Q65P74)
- Bacillus pumilus (strain SAFR-032): truA (A8F9B7)
- Bacillus sp. (strain KSM-64): truA (Q45557)
- Bacillus subtilis (strain 168): truA (P70973)
- Bacillus thuringiensis subsp. konkukian (strain 97-27): truA1 (Q6HPM7), truA2 (Q6HNW5)
- Bacillus velezensis (strain DSM 23117 / BGSC 10A6 / LMG 26770 / FZB42) (Bacillus amyloliquefaciens subsp. plantarum): truA (A7Z0S0)
- Bacteroides fragilis (strain ATCC 25285 / DSM 2151 / CCUG 4856 / JCM 11019 / LMG 10263 / NCTC 9343 / Onslow / VPI 2553 / EN-2): truA (Q5LGZ6)
- Bacteroides fragilis (strain YCH46): truA (Q64XV0)
- Bacteroides thetaiotaomicron (strain ATCC 29148 / DSM 2079 / JCM 5827 / CCUG 10774 / NCTC 10582 / VPI-5482 / E50): truA (Q89ZY4)
- Bartonella bacilliformis (strain ATCC 35685 / KC583 / Herrer 020/F12,63): truA (A1UUB6)
- Bartonella henselae (strain ATCC 49882 / DSM 28221 / CCUG 30454 / Houston 1) (Rochalimaea henselae): truA (Q6G547)
- Bartonella quintana (strain Toulouse) (Rochalimaea quintana): truA (Q6G1G9)
- Bartonella tribocorum (strain DSM 28219 / CCUG 45778 / CIP 105476 / IBS 506): truA (A9ILJ7)
- Bdellovibrio bacteriovorus (strain ATCC 15356 / DSM 50701 / NCIMB 9529 / HD100): truA (Q6MQH6)
- Beijerinckia indica subsp. indica (strain ATCC 9039 / DSM 1715 / NCIMB 8712): truA (B2IEW0)
- Bifidobacterium animalis subsp. lactis (strain AD011): truA (B8DW40)
- Bifidobacterium longum (strain DJO10A): truA (B3DQE2)
- Bifidobacterium longum (strain NCC 2705): truA (Q8CY46)
- Blochmanniella floridana: truA (Q7U356)
- Blochmanniella pennsylvanica (strain BPEN): truA (Q492H3)
- Bordetella avium (strain 197N): truA (Q2KYM0)
- Bordetella bronchiseptica (strain ATCC BAA-588 / NCTC 13252 / RB50) (Alcaligenes bronchisepticus): truA (Q7U386)
- Bordetella parapertussis (strain 12822 / ATCC BAA-587 / NCTC 13253): truA (Q7U376)
- Bordetella pertussis (strain Tohama I / ATCC BAA-589 / NCTC 13251): truA (Q7U363)
- Bordetella petrii (strain ATCC BAA-461 / DSM 12804 / CCUG 43448 / CIP 107267 / Se-1111R): truA (A9IRL0)
- Borrelia duttonii (strain Ly): truA (B5RLM0)
- Borrelia garinii subsp. bavariensis (strain ATCC BAA-2496 / DSM 23469 / PBi) (Borreliella bavariensis): truA (Q663A0)
- Borrelia hermsii (strain HS1 / DAH): truA (B2S1K1)
- Borrelia recurrentis (strain A1): truA (B5RQJ5)
- Borrelia turicatae (strain 91E135): truA (A1QYG5)
- Borreliella afzelii (strain PKo) (Borrelia afzelii): truA (Q0SPF2)
- Borreliella burgdorferi (strain ATCC 35210 / DSM 4680 / CIP 102532 / B31) (Borrelia burgdorferi): truA (P70830)
- Borreliella burgdorferi (strain ZS7) (Borrelia burgdorferi): truA (B7J0V1)
- Brachyspira hyodysenteriae (strain ATCC 49526 / WA1): truA (C0QZT8)
- Bradyrhizobium diazoefficiens (strain JCM 10833 / BCRC 13528 / IAM 13628 / NBRC 14792 / USDA 110): truA (Q89BP1)
- Bradyrhizobium sp. (strain BTAi1 / ATCC BAA-1182): truA (A5ESQ5)
- Bradyrhizobium sp. (strain ORS 278): truA (A4YLC1)
- Brevibacillus brevis (strain 47 / JCM 6285 / NBRC 100599): truA (C0ZIL2)
- Brucella abortus (strain 2308): truA (Q2YJQ4)
- Brucella abortus biovar 1 (strain 9-941): truA (Q576T1)
- Brucella anthropi (strain ATCC 49188 / DSM 6882 / CCUG 24695 / JCM 21032 / LMG 3331 / NBRC 15819 / NCTC 12168 / Alc 37) (Ochrobactrum anthropi): truA (A6WYK9)
- Brucella canis (strain ATCC 23365 / NCTC 10854 / RM-666): truA (A9MCV8)
- Brucella melitensis biotype 1 (strain ATCC 23456 / CCUG 17765 / NCTC 10094 / 16M): truA (Q8YDB2)
- Brucella melitensis biotype 2 (strain ATCC 23457): truA (C0RMH2)
- Brucella ovis (strain ATCC 25840 / 63/290 / NCTC 10512): truA (A5VVT9)
- Brucella suis (strain ATCC 23445 / NCTC 10510): truA (A9WW43)
- Brucella suis biovar 1 (strain 1330): truA (Q60CV4)
- Buchnera aphidicola subsp. Acyrthosiphon pisum (strain 5A): truA (B8D8Z8)
- Buchnera aphidicola subsp. Acyrthosiphon pisum (strain APS) (Acyrthosiphon pisum symbiotic bacterium): truA (P57295)
- Buchnera aphidicola subsp. Acyrthosiphon pisum (strain Tuc7): truA (B8D7A3)
- Buchnera aphidicola subsp. Baizongia pistaciae (strain Bp): truA (P59508)
- Buchnera aphidicola subsp. Schizaphis graminum (strain Sg): truA (Q8K9U4)
- Burkholderia ambifaria (strain ATCC BAA-244 / DSM 16087 / CCUG 44356 / LMG 19182 / AMMD) (Burkholderia cepacia (strain AMMD)): truA (Q0BAC2)
- Burkholderia ambifaria (strain MC40-6): truA (B1Z1N7)
- Burkholderia cenocepacia (strain HI2424): truA (A0AZ67)
- Burkholderia lata (strain ATCC 17760 / DSM 23089 / LMG 22485 / NCIMB 9086 / R18194 / 383): truA (Q393X8)
- Burkholderia mallei (strain ATCC 23344): truA (Q62AJ2)
- Burkholderia mallei (strain NCTC 10229): truA (A2S134)
- Burkholderia mallei (strain NCTC 10247): truA (A3MBU2)
- Burkholderia mallei (strain SAVP1): truA (A1UZ38)
- Burkholderia multivorans (strain ATCC 17616 / 249): truA (Q83WJ5)
- Burkholderia orbicola (strain AU 1054): truA (Q1BM62)
- Burkholderia orbicola (strain MC0-3): truA (B1K370)
- Burkholderia pseudomallei (strain 1106a): truA (A3P7N2)
- Burkholderia pseudomallei (strain 1710b): truA (Q3JKH3)
- Burkholderia pseudomallei (strain 668): truA (A3NM70)
- Burkholderia pseudomallei (strain K96243): truA (Q63JL6)
- Burkholderia thailandensis (strain ATCC 700388 / DSM 13276 / CCUG 48851 / CIP 106301 / E264): truA (Q2T7H3)
- Burkholderia vietnamiensis (strain G4 / LMG 22486) (Burkholderia cepacia (strain R1808)): truA (A4JMC2)
- Caldanaerobacter subterraneus subsp. tengcongensis (strain DSM 15242 / JCM 11007 / NBRC 100824 / MB4) (Thermoanaerobacter tengcongensis): truA (Q8R7Y7)
- Caldicellulosiruptor bescii (strain ATCC BAA-1888 / DSM 6725 / KCTC 15123 / Z-1320) (Anaerocellum thermophilum): truA (B9MKC1)
- Caldicellulosiruptor saccharolyticus (strain ATCC 43494 / DSM 8903 / Tp8T 6331): truA (A4XKB7)
- Campylobacter fetus subsp. fetus (strain 82-40): truA (A0RNY9)
- Campylobacter jejuni (strain RM1221): truA (Q5HUW9)
- Campylobacter jejuni subsp. doylei (strain ATCC BAA-1458 / RM4099 / 269.97): truA (A7H426)
- Campylobacter jejuni subsp. jejuni serotype O:2 (strain ATCC 700819 / NCTC 11168): truA (Q9PP96)
- Campylobacter jejuni subsp. jejuni serotype O:23/36 (strain 81-176): truA (A1VZH1)
- Campylobacter jejuni subsp. jejuni serotype O:6 (strain 81116 / NCTC 11828): truA (A8FLN6)
- Caulobacter sp. (strain K31): truA (B0T1S6)
- Caulobacter vibrioides (strain ATCC 19089 / CIP 103742 / CB 15) (Caulobacter crescentus): truA (Q9ABF0)
- Caulobacter vibrioides (strain NA1000 / CB15N) (Caulobacter crescentus): truA (B8GYF0)
- Cereibacter sphaeroides (strain ATCC 17023 / DSM 158 / JCM 6121 / CCUG 31486 / LMG 2827 / NBRC 12203 / NCIMB 8253 / ATH 2.4.1.) (Rhodobacter sphaeroides): truA (Q3J0D9)
- Cereibacter sphaeroides (strain ATCC 17025 / ATH 2.4.3) (Rhodobacter sphaeroides): truA (A4WPU4)
- Cereibacter sphaeroides (strain ATCC 17029 / ATH 2.4.9) (Rhodobacter sphaeroides): truA (A3PLW1)
- Cereibacter sphaeroides (strain KD131 / KCTC 12085) (Rhodobacter sphaeroides): truA (B9KKX4)
- Chelativorans sp. (strain BNC1): truA (Q11LD0)
- Chlamydia abortus (strain DSM 27085 / S26/3) (Chlamydophila abortus): truA (Q5L6V3)
- Chlamydia felis (strain Fe/C-56) (Chlamydophila felis): truA (Q253C0)
- Chlamydia muridarum (strain MoPn / Nigg): truA (Q9PJT0)
- Chlamydia pneumoniae (Chlamydophila pneumoniae): truA (Q9Z7X4)
- Chlamydia trachomatis serovar A (strain ATCC VR-571B / DSM 19440 / HAR-13): truA (Q3KLN5)
- Chlamydia trachomatis serovar D (strain ATCC VR-885 / DSM 19411 / UW-3/Cx): truA (O84469)
- Chlamydia trachomatis serovar L2 (strain ATCC VR-902B / DSM 19102 / 434/Bu): truA (B0B836)
- Chlamydia trachomatis serovar L2b (strain UCH-1/proctitis): truA (B0BCA1)
- Chlorobaculum tepidum (strain ATCC 49652 / DSM 12025 / NBRC 103806 / TLS) (Chlorobium tepidum): truA (Q8KDR7)
- Chlorobium chlorochromatii (strain CaD3): truA (Q3AQT7)
- Chlorobium limicola (strain DSM 245 / NBRC 103803 / 6330): truA (B3EIU9)
- Chlorobium luteolum (strain DSM 273 / BCRC 81028 / 2530) (Pelodictyon luteolum): truA (Q3B3P4)
- Chlorobium phaeobacteroides (strain DSM 266 / SMG 266 / 2430): truA (A1BFF0)
- Chlorobium phaeovibrioides (strain DSM 265 / 1930) (Prosthecochloris vibrioformis (strain DSM 265)): truA (A4SE87)
- Chloroflexus aggregans (strain MD-66 / DSM 9485): truA (B8G6P6)
- Chloroflexus aurantiacus (strain ATCC 29364 / DSM 637 / Y-400-fl): truA (B9LJG1)
- Chloroflexus aurantiacus (strain ATCC 29366 / DSM 635 / J-10-fl): truA (A9WH95)
- Chromobacterium violaceum (strain ATCC 12472 / DSM 30191 / JCM 1249 / CCUG 213 / NBRC 12614 / NCIMB 9131 / NCTC 9757 / MK): truA (Q7NUD6)
- Citrifermentans bemidjiense (strain ATCC BAA-1014 / DSM 16622 / JCM 12645 / Bem) (Geobacter bemidjiensis): truA (B5EFM8)
- Citrobacter koseri (strain ATCC BAA-895 / CDC 4225-83 / SGSC4696): truA (A8ADR1)
- Clostridium acetobutylicum (strain ATCC 824 / DSM 792 / JCM 1419 / IAM 19013 / LMG 5710 / NBRC 13948 / NRRL B-527 / VKM B-1787 / 2291 / W): truA (Q97EL1)
- Clostridium beijerinckii (strain ATCC 51743 / NCIMB 8052) (Clostridium acetobutylicum): truA (A6LPU5)
- Clostridium botulinum (strain Alaska E43 / Type E3): truA (B2UYE4)
- Clostridium botulinum (strain Eklund 17B / Type B): truA (B2TIK9)
- Clostridium kluyveri (strain ATCC 8527 / DSM 555 / NBRC 12016 / NCIMB 10680 / K1): truA (A5N4T0)
- Clostridium perfringens (strain 13 / Type A): truA1 (Q8XLQ0), truA2 (Q8XHV5)
- Clostridium tetani (strain Massachusetts / E88): truA1 (Q893H3), truA2 (Q890R5)
- Colwellia psychrerythraea (strain 34H / ATCC BAA-681) (Vibrio psychroerythus): truA (Q47XK4)
- Coprothermobacter proteolyticus (strain ATCC 35245 / DSM 5265 / OCM 4 / BT): truA (B5Y955)
- Corynebacterium diphtheriae (strain ATCC 700971 / NCTC 13129 / Biotype gravis): truA (P60349)
- Corynebacterium efficiens (strain DSM 44549 / YS-314 / AJ 12310 / JCM 11189 / NBRC 100395): truA (Q8FS31)
- Corynebacterium glutamicum (strain ATCC 13032 / DSM 20300 / JCM 1318 / BCRC 11384 / CCUG 27702 / LMG 3730 / NBRC 12168 / NCIMB 10025 / NRRL B-2784 / 534): truA (Q8NSV0)
- Coxiella burnetii (strain CbuG_Q212) (Coxiella burnetii (strain Q212)): truA (B6J0H0)
- Coxiella burnetii (strain CbuK_Q154) (Coxiella burnetii (strain Q154)): truA (B6J6W3)
- Coxiella burnetii (strain Dugway 5J108-111): truA (A9KFZ5)
- Coxiella burnetii (strain RSA 331 / Henzerling II): truA (A9ND24)
- Cronobacter sakazakii (strain ATCC BAA-894) (Enterobacter sakazakii): truA (A7MH65)
- Cupriavidus necator (strain ATCC 17699 / DSM 428 / KCTC 22496 / NCIMB 10442 / H16 / Stanier 337) (Ralstonia eutropha): truA (Q0K8H3)
- Cupriavidus pinatubonensis (strain JMP 134 / LMG 1197) (Cupriavidus necator (strain JMP 134)): truA (Q46YW3)
- Cupriavidus taiwanensis (strain DSM 17343 / BCRC 17206 / CCUG 44338 / CIP 107171 / LMG 19424 / R1) (Ralstonia taiwanensis (strain LMG 19424)): truA (B3R117)
- Cutibacterium acnes (strain DSM 16379 / KPA171202) (Propionibacterium acnes): truA (Q6A6S8)
- Dechloromonas aromatica (strain RCB): truA (Q47HQ7)
- Deinococcus radiodurans (strain ATCC 13939 / DSM 20539 / JCM 16871 / CCUG 27074 / LMG 4051 / NBRC 15346 / NCIMB 9279 / VKM B-1422 / R1): truA (Q9RS37)
- Delftia acidovorans (strain DSM 14801 / SPH-1): truA (A9BNH5)
- Desulforamulus reducens (strain ATCC BAA-1160 / DSM 100696 / MI-1) (Desulfotomaculum reducens): truA (A4J151)
- Desulforudis audaxviator (strain MP104C): truA (B1I1B5)
- Desulfotalea psychrophila (strain LSv54 / DSM 12343): truA1 (Q6ANM1), truA2 (Q6AKP0)
- Dictyoglomus thermophilum (strain ATCC 35947 / DSM 3960 / H-6-12): truA (B5YDX5)
- Dictyoglomus turgidum (strain DSM 6724 / Z-1310): truA (B8E1G5)
- Dinoroseobacter shibae (strain DSM 16493 / NCIMB 14021 / DFL 12): truA (A8LNZ7)
- Ehrlichia canis (strain Jake): truA (Q3YS43)
- Ehrlichia chaffeensis (strain ATCC CRL-10679 / Arkansas): truA (Q2GGK1)
- Ehrlichia ruminantium (strain Gardel): truA (Q5FGS1)
- Ehrlichia ruminantium (strain Welgevonden): truA (Q5HBA4)
- Ehrlichia sennetsu (strain ATCC VR-367 / Miyayama) (Neorickettsia sennetsu): truA (Q2GF33)
- Enterobacter sp. (strain 638): truA (A4WCV2)
- Erythrobacter litoralis (strain HTCC2594): truA (Q2NCT7)
- Escherichia coli (strain 55989 / EAEC): truA (B7LBH2)
- Escherichia coli (strain ATCC 8739 / DSM 1576 / NBRC 3972 / NCIMB 8545 / WDCM 00012 / Crooks): truA (B1IXM4)
- Escherichia coli (strain K12 / DH10B): truA (B1X929)
- Escherichia coli (strain K12 / MC4100 / BW2952): truA (C4ZVL1)
- Escherichia coli (strain K12): truA (P07649)
- Escherichia coli (strain SE11): truA (B6I4U6)
- Escherichia coli (strain SMS-3-5 / SECEC): truA (B1LLS3)
- Escherichia coli (strain UTI89 / UPEC): truA (Q1R994)
- Escherichia coli O127:H6 (strain E2348/69 / EPEC): truA (B7UFX6)
- Escherichia coli O139:H28 (strain E24377A / ETEC): truA (A7ZPD3)
- Escherichia coli O157:H7: truA (P65845)
- Escherichia coli O157:H7 (strain EC4115 / EHEC): truA (B5YXV8)
- Escherichia coli O17:K52:H18 (strain UMN026 / ExPEC): truA (B7N5T0)
- Escherichia coli O1:K1 / APEC: truA (A1ADG7)
- Escherichia coli O45:K1 (strain S88 / ExPEC): truA (B7MG82)
- Escherichia coli O6:H1 (strain CFT073 / ATCC 700928 / UPEC): truA (P65844)
- Escherichia coli O6:K15:H31 (strain 536 / UPEC): truA (Q0TFC8)
- Escherichia coli O7:K1 (strain IAI39 / ExPEC): truA (B7NNZ9)
- Escherichia coli O8 (strain IAI1): truA (B7M6J9)
- Escherichia coli O81 (strain ED1a): truA (B7MXZ5)
- Escherichia coli O9:H4 (strain HS): truA (A8A2I7)
- Escherichia fergusonii (strain ATCC 35469 / DSM 13698 / CCUG 18766 / IAM 14443 / JCM 21226 / LMG 7866 / NBRC 102419 / NCTC 12128 / CDC 0568-73): truA (B7LLF2)
- Exiguobacterium artemiae (strain DSM 17290 / CCUG 55495 / CIP 109462 / JCM 13490 / 255-15) (Exiguobacterium sibiricum): truA (B1YH83)
- Exiguobacterium sp. (strain ATCC BAA-1283 / AT1b): truA (C4KZL4)
- Fervidobacterium nodosum (strain ATCC 35602 / DSM 5306 / Rt17-B1): truA (A7HKV8)
- Finegoldia magna (strain ATCC 29328 / DSM 20472 / WAL 2508) (Peptostreptococcus magnus): truA (B0S2E1)
- Francisella philomiragia subsp. philomiragia (strain ATCC 25017 / CCUG 19701 / FSC 153 / O#319-036): truA (B0U0B1)
- Francisella tularensis subsp. holarctica (strain FTNF002-00 / FTA): truA (A7NCA0)
- Francisella tularensis subsp. holarctica (strain LVS): truA (Q2A3D7)
- Francisella tularensis subsp. holarctica (strain OSU18): truA (Q0BLV1)
- Francisella tularensis subsp. mediasiatica (strain FSC147): truA (B2SGK2)
- Francisella tularensis subsp. novicida (strain ATCC 15482 / CCUG 33449 / U112): truA (A0Q6C2)
- Francisella tularensis subsp. tularensis (strain FSC 198): truA (Q14HI8)
- Francisella tularensis subsp. tularensis (strain SCHU S4 / Schu 4): truA (Q5NG36)
- Francisella tularensis subsp. tularensis (strain WY96-3418): truA (A4IXW8)
- Frankia casuarinae (strain DSM 45818 / CECT 9043 / HFP020203 / CcI3): truA (Q2JFE6)
- Fusobacterium nucleatum subsp. nucleatum (strain ATCC 25586 / DSM 15643 / BCRC 10681 / CIP 101130 / JCM 8532 / KCTC 2640 / LMG 13131 / VPI 4355): truA (Q8R601)
- Geobacillus kaustophilus (strain HTA426): truA (Q5L3Q7)
- Geobacillus sp. (strain WCH70): truA (C5D3U9)
- Geobacillus thermodenitrificans (strain NG80-2): truA (A4IJL9)
- Geobacter sp. (strain M21): truA (C6E4S9)
- Geobacter sulfurreducens (strain ATCC 51573 / DSM 12127 / PCA): truA (P60350)
- Geotalea daltonii (strain DSM 22248 / JCM 15807 / FRC-32) (Geobacter daltonii): truA (B9M6W5)
- Geotalea uraniireducens (strain Rf4) (Geobacter uraniireducens): truA (A5GB00)
- Gillisella ampelina (strain ATCC BAA-846 / DSM 112012 / S4) (Agrobacterium vitis): truA (B9JQX0)
- Glaesserella parasuis serovar 5 (strain SH0165) (Haemophilus parasuis): truA (B8F382)
- Gloeobacter violaceus (strain ATCC 29082 / PCC 7421): truA (Q7MBB9)
- Gluconobacter oxydans (strain 621H) (Gluconobacter suboxydans): truA (Q5FPX3)
- Haemophilus ducreyi (strain 35000HP / ATCC 700724): truA (Q7U335)
- Haemophilus influenzae (strain 86-028NP): truA (Q4QL79)
- Haemophilus influenzae (strain ATCC 51907 / DSM 11121 / KW20 / Rd): truA (P45291)
- Haemophilus influenzae (strain PittGG): truA (A5UIY2)
- Halalkalibacterium halodurans (strain ATCC BAA-125 / DSM 18197 / FERM 7344 / JCM 9153 / C-125) (Bacillus halodurans): truA (Q9Z9J0)
- Haloarcula marismortui (strain ATCC 43049 / DSM 3752 / JCM 8966 / VKM B-1809) (Halobacterium marismortui): truA (Q5UXW0)
- Halobacterium salinarum (strain ATCC 29341 / DSM 671 / R1): truA (B0R6V1)
- Halobacterium salinarum (strain ATCC 700922 / JCM 11081 / NRC-1) (Halobacterium halobium): truA (Q9HNP6)
- Helicobacter acinonychis (strain Sheeba): truA (Q17YM7)
- Helicobacter hepaticus (strain ATCC 51449 / 3B1): truA (Q7U328)
- Helicobacter pylori (strain ATCC 700392 / 26695) (Campylobacter pylori): truA (P56144)
- Helicobacter pylori (strain DSM 105292 / G27): truA (B5Z889)
- Helicobacter pylori (strain HPAG1): truA (Q1CSH3)
- Helicobacter pylori (strain J99 / ATCC 700824) (Campylobacter pylori J99): truA (Q9ZKC0)
- Helicobacter pylori (strain P12): truA (B6JMT3)
- Helicobacter pylori (strain Shi470): truA (B2UUJ8)
- Herminiimonas arsenicoxydans: truA (A4G4G0)
- Histophilus somni (strain 129Pt) (Haemophilus somnus): truA (Q0I4X5)
- Histophilus somni (strain 2336) (Haemophilus somnus): truA (B0USP1)
- Homo sapiens (Human): PUS1 (Q9Y606), PUSL1 (Q8N0Z8)
- Hydrogenobaculum sp. (strain Y04AAS1): truA (B4U9D9)
- Hydrogenovibrio crunogenus (strain DSM 25203 / XCL-2) (Thiomicrospira crunogena): truA (Q31HH6)
- Hyphomonas neptunium (strain ATCC 15444): truA (Q0C4U8)
- Idiomarina loihiensis (strain ATCC BAA-735 / DSM 15497 / L2-TR): truA (Q5QUE5)
- Jannaschia sp. (strain CCS1): truA (Q28LN3)
- Janthinobacterium sp. (strain Marseille) (Minibacterium massiliensis): truA (A6T009)
- Klebsiella pneumoniae subsp. pneumoniae (strain ATCC 700721 / MGH 78578): truA (A6TC04)
- Klebsiella variicola (strain 342) (Klebsiella pneumoniae): truA (B5XNR9)
- Kosmotoga olearia (strain ATCC BAA-1733 / DSM 21960 / TBF 19.5.1): truA (C5CGS8)
- Lacticaseibacillus casei (strain BL23) (Lactobacillus casei): truA (B3WAI6)
- Lacticaseibacillus paracasei (strain ATCC 334 / BCRC 17002 / CCUG 31169 / CIP 107868 / KCTC 3260 / NRRL B-441) (Lactobacillus paracasei): truA (Q035B5)
- Lactiplantibacillus plantarum (strain ATCC BAA-793 / NCIMB 8826 / WCFS1) (Lactobacillus plantarum): truA (Q88XU9)
- Lactobacillus acidophilus (strain ATCC 700396 / NCK56 / N2 / NCFM): truA (Q5FM60)
- Lactobacillus delbrueckii subsp. bulgaricus (strain ATCC BAA-365 / Lb-18): truA (Q04BY4)
- Lactobacillus helveticus (strain DPC 4571): truA (A8YTB0)
- Lactobacillus johnsonii (strain CNCM I-12250 / La1 / NCC 533): truA (Q74L59)
- Lactococcus lactis subsp. cremoris (strain MG1363): truA (A2RIH1)
- Lactococcus lactis subsp. cremoris (strain SK11): truA (Q031N1)
- Lactococcus lactis subsp. lactis (strain IL1403) (Streptococcus lactis): truA (Q9CI80)
- Latilactobacillus sakei subsp. sakei (strain 23K) (Lactobacillus sakei subsp. sakei): truA (Q38UV3)
- Lawsonia intracellularis (strain PHE/MN1-00): truA (Q1MPG1)
- Legionella pneumophila (strain Corby): truA (A5IBF5)
- Legionella pneumophila (strain Lens): truA (Q5WX34)
- Legionella pneumophila (strain Paris): truA (Q5X5Q4)
- Legionella pneumophila subsp. pneumophila (strain Philadelphia 1 / ATCC 33152 / DSM 7513): truA (Q5ZVY6)
- Leifsonia xyli subsp. xyli (strain CTCB07): truA (Q6AD25)
- Leptospira biflexa serovar Patoc (strain Patoc 1 / ATCC 23582 / Paris): truA (B0SJC4)
- Leptospira biflexa serovar Patoc (strain Patoc 1 / Ames): truA (B0SC03)
- Leptospira interrogans serogroup Icterohaemorrhagiae serovar Lai (strain 56601): truA (Q8CXS6)
- Leuconostoc citreum (strain KM20): truA (B1MVY3)
- Leuconostoc mesenteroides subsp. mesenteroides (strain ATCC 8293 / DSM 20343 / BCRC 11652 / CCM 1803 / JCM 6124 / NCDO 523 / NBRC 100496 / NCIMB 8023 / NCTC 12954 / NRRL B-1118 / 37Y): truA (Q03ZL3)
- Levilactobacillus brevis (strain ATCC 367 / BCRC 12310 / CIP 105137 / JCM 1170 / LMG 11437 / NCIMB 947 / NCTC 947) (Lactobacillus brevis): truA (Q03PY8)
- Ligilactobacillus salivarius (strain UCC118) (Lactobacillus salivarius): truA (Q1WSC1)
- Limosilactobacillus fermentum (strain NBRC 3956 / LMG 18251) (Lactobacillus fermentum): truA (B2GDT8)
- Limosilactobacillus reuteri (strain DSM 20016) (Lactobacillus reuteri): truA (A5VLH4)
- Limosilactobacillus reuteri subsp. reuteri (strain JCM 1112) (Lactobacillus reuteri): truA (B2G8U7)
- Listeria innocua serovar 6a (strain ATCC BAA-680 / CLIP 11262): truA (Q927P1)
- Listeria monocytogenes serotype 4a (strain HCC23): truA (B8DB42)
- Listeria monocytogenes serotype 4b (strain CLIP80459): truA (C1KZ13)
- Listeria monocytogenes serotype 4b (strain F2365): truA (Q71WI0)
- Listeria monocytogenes serovar 1/2a (strain ATCC BAA-679 / EGD-e): truA (Q8Y457)
- Listeria welshimeri serovar 6b (strain ATCC 35897 / DSM 20650 / CCUG 15529 / CIP 8149 / NCTC 11857 / SLCC 5334 / V8): truA (A0ALT4)
- Lysinibacillus sphaericus (strain C3-41): truA (B1HMV0)
- Malacoplasma penetrans (strain HF-2) (Mycoplasma penetrans): truA (Q8CXQ1)
- Mannheimia succiniciproducens (strain KCTC 0769BP / MBEL55E): truA (Q65TC8)
- Maricaulis maris (strain MCS10) (Caulobacter maris): truA (Q0ASJ7)
- Maridesulfovibrio salexigens (strain ATCC 14822 / DSM 2638 / NCIMB 8403 / VKM B-1763) (Desulfovibrio salexigens): truA (C6BW69)
- Mesoplasma florum (strain ATCC 33453 / NBRC 100688 / NCTC 11704 / L1) (Acholeplasma florum): truA (Q6F1W2)
- Mesorhizobium japonicum (strain LMG 29417 / CECT 9101 / MAFF 303099) (Mesorhizobium loti (strain MAFF 303099)): truA (Q98D55)
